Curated chemical-gene interactions, Comparative Toxicogenomics Database
Organism: Rattus norvegicus

Interactions in context:
- the compound inhibits the reaction [Hydrogen Peroxide results in increased expression of BAK1 protein] (PMID 39109685)
- the compound inhibits the reaction [Hydrogen Peroxide results in increased expression of BAX protein] (PMID 39109685)
- the compound inhibits the reaction [Hydrogen Peroxide results in increased cleavage of CASP3 protein] (PMID 39109685)
- the compound inhibits the reaction [Hydrogen Peroxide results in increased expression of FADD protein] (PMID 39109685)
- [the compound co-treated with Hydrogen Peroxide] results in decreased expression of FASLG protein (PMID 39109685)
- the compound inhibits the reaction [Hydrogen Peroxide results in increased expression of HIF1A protein] (PMID 39109685)
- [the compound co-treated with Hydrogen Peroxide] results in increased phosphorylation of IGF1R protein (PMID 39109685)
- [the compound co-treated with Hydrogen Peroxide] results in increased phosphorylation of MAPK1 protein (PMID 39109685)
- [the compound co-treated with Hydrogen Peroxide] results in increased phosphorylation of MAPK3 protein (PMID 39109685)

Effects on cell and tissue processes:
- the compound inhibits the reaction [Hydrogen Peroxide results in decreased cellular metabolic process], in Embryo, Mammalian, Heart, Muscle Cells, Cell Line, Transformed (PMID 39109685)
- the compound results in increased cellular metabolic process, in Embryo, Mammalian, Heart, Muscle Cells, Cell Line, Transformed (PMID 39109685)

Compound: hongjingtian (MeSH C000718376)
